GCK (Homo sapiens): relations recorded in HumanCyc
The pairs below are inferred automatically from reactions and complexes. Any citations are for those, not for the pair itself.

GCK catalyses a step that follows the step catalysed by AGL [PMID 1502186, 1545870, 1570017, 1871135, 2961257, 7150652 and 10 more]; GAA [PMID 5466143, 8325892]; GANC [PMID 8325892]; GBA1 [PMID 8325892]; GBA2 [PMID 1502186, 1545870, 1570017, 1871135, 7150652, 8325892 and 10 more]; GBA3 [PMID 1502186, 1545870, 1570017, 1871135, 7150652, 8325892 and 12 more]; GLA [PMID 8325892]; GLB1 [PMID 8325892]; GLB1L3 [PMID 8325892]; LCT [PMID 6786877, 8325892, 12594539]; SI [PMID 807575, 8325892].
GCK catalyses a step that precedes the step catalysed by G6PD [PMID 1871135, 5666113, 7150652, 8119488, 8325892, 8786021 and 7 more]; ISYNA1 [PMID 8325892, 15024000].
GCK controls consumption of D-hexose [PMID 8325892].
GCK controls production of D-hexopyranose 6-phosphate(2-) [PMID 8325892].